# taxilin
KEGG ortholog K26808
Symbol: TXLN

Functional classification:
* KEGG Orthology (KO) > Brite Hierarchies > Protein families: genetic information processing > Membrane trafficking
* Membrane trafficking > SNARE > SNARE associated proteins > Syntaxin-binding proteins

Genes in model organisms:
* Homo sapiens (human): TXLNB, TXLNA, TXLNG
* Mus musculus (house mouse): Txlna, Txlng, Txlnb
* Drosophila melanogaster (fruit fly): CG5886
* Caenorhabditis elegans (nematode): T22C1.6
* Arabidopsis thaliana (thale cress): AT5G50840
* Rattus norvegicus (rat): Txlnb, Txlna
* Danio rerio (zebrafish): txlna, txlng, txlnba, txlnbb
* Oryza sativa japonica (Japanese rice): 4332491

Cross-references:
* GO: 0019905

References:
* Nogami S et al. Taxilin; a novel syntaxin-binding protein that is involved in Ca2+-dependent exocytosis in neuroendocrine cells. Genes Cells 8:17-28 (2003) doi:10.1046/j.1365-2443.2003.00612.x
* Itoh S et al. Muscle-specific protein MDP77 specifically promotes motor nerve regeneration in rats. Neurosci Lett 360:175-7 (2004) doi:10.1016/j.neulet.2004.02.058
* Yu VW et al. FIAT represses ATF4-mediated transcription to regulate bone mass in transgenic mice. J Cell Biol 169:591-601 (2005) doi:10.1083/jcb.200412139
